Cardiac development (SBML model, repository sybila/biodivine-boolean-models)

Publication: PMID 23056457

Two types of distinct cardiac progenitor cell populations can be identified during early heart development: the first heart field (FHF) and second heart field (SHF) lineage that later form the mature heart. They can be characterized by differential expression of transcription and signaling factors. These regulatory factors influence each other forming a gene regulatory network. Here, we present a core gene regulatory network for early cardiac development based on published temporal and spatial expression data of genes and their interactions. This gene regulatory network was implemented in a Boolean computational model. Simulations reveal stable states within the network model, which correspond to the regulatory states of the FHF and the SHF lineages. Furthermore, we are able to reproduce the expected temporal expression patterns of early cardiac factors mimicking developmental progression. Additionally, simulations of knock-down experiments within our model resemble published phenotypes of mutant mice. Consequently, this gene regulatory network retraces the early steps and requirements of cardiogenic mesoderm determination in a way appropriate to enhance the understanding of heart development.

Compartments: extracellular; cytosol

Species
- exogen_BMP2_I [extracellular]: symbol S_10; fixed. External signaling factor BMP2 number 1
- Mesp1 [cytosol]: symbol S_1; initial 0; levels 0-1. Transcription factor Mesp1 Human UniProt AccessionID: Q9BRJ9 Mouse UniProt AccessionID: P97309
- Isl1 [cytosol]: symbol S_2; initial 0; levels 0-1. LIM homeodomain transcription factor Islet1 (mouse)
- canWnt [cytosol]: symbol S_3; initial 0; levels 0-1. Canonical Wnt signaling Wnt-3a (mouse) UniProt Accession ID: P27467
- Nkx2_5 [cytosol]: symbol S_4; initial 0; levels 0-1. Early cardiac regulatory gene Nkx-2.5 Human UniProt AccessionID: P52952 Mouse UniProt AccessionID: P42582
- Tbx5 [cytosol]: symbol S_5; initial 0; levels 0-1. T-box transcription factor TBX5 Gene Name: TBX5 UniProt ID: Q99593 Gene ID: 6910 FHF transcription factor
- Fgf8 [cytosol]: symbol S_6; initial 0; levels 0-1. Fibroblast growth factor 8 (mouse) UniProt Accession ID: P37237 Fibroblast growth factor 8 (human) UniProt Accession ID: P55075
- Bmp2 [cytosol]: symbol S_7; initial 0; levels 0-1. Bone morphogenetic protein 2 (mouse) Endothermal signal UniProt Accession ID: P21274
- Foxc1_2 [cytosol]: symbol S_8; initial 0; levels 0-1. Forkhead box protein C1 UniProt AccessionID: Q12948 Forkhead box protein C2 UniProt AccessionID: Q99958
- Dkk1 [cytosol]: symbol S_9; initial 0; levels 0-1. (Human) Uniprot Accession ID: O94907 (Mouse) UniProt Accession ID: O54908
- exogen_canWnt_II [cytosol]: symbol S_11; initial 0; levels 0-1. Exogenous canonical Wnt signaling II
- exogen_BMP2_II [cytosol]: symbol S_12; initial 0; levels 0-1. Exogenous BMP2
- exogen_CanWnt_I [cytosol]: symbol S_13; initial 0; levels 0-1. Exogenous canonical Wnt signaling
- GATAs [cytosol]: symbol S_14; initial 0; levels 0-1. Transcription factor GATA-4 (human) UniProt AccessionID: P43694 Transcription factor GATA-4 (mouse) UniProt AccessionID: Q08369
- Tbx1 [cytosol]: symbol S_15; initial 0; levels 0-1. T-box transcription factor 1 Mouse UniProt AccessionID: P70323

Logical rules
- Mesp1 [cytosol]: level 1 if S_3 = 1 and not (S_12 = 1); otherwise 0
   inputs: canWnt [cytosol] (activates), exogen_BMP2_II [cytosol] (inhibits)
   canWnt positively regulates Mesp1 [1,2]. exogen_BMP2_II negatively regulates Mesp1 [1].
- Isl1 [cytosol]: level 1 if S_1 = 1 or S_15 = 1 or S_6 = 1 or S_3 = 1 and S_11 = 1; otherwise 0
   inputs: canWnt [cytosol] (activates), Fgf8 [cytosol] (activates), Tbx1 [cytosol] (activates), exogen_canWnt_II [cytosol] (activates), Mesp1 [cytosol] (activates)
   CanWnt in conjunction with exogen_canWnt_II up regulates Isl1 [1,2,3]. Fgf8 positively regulates Isl1 [1,4]. Mesp1 positively regulates Isl1 [1,5,6]. Tbx1 positively regulates Isl1 [1,7].
- canWnt [cytosol]: level 1 if S_11 = 1; otherwise 0
   inputs: exogen_canWnt_II [cytosol] (activates)
   exogen_canWnt_II positively regulates canWnt [1].
- Nkx2_5 [cytosol]: level 1 if S_5 = 1 or S_15 = 1 or S_1 = 1 and S_9 = 1 or S_7 = 1 and S_14 = 1 or S_2 = 1 and S_14 = 1; otherwise 0
   inputs: Bmp2 [cytosol] (activates), Isl1 [cytosol] (activates), Tbx1 [cytosol] (activates), Dkk1 [cytosol] (activates), Tbx5 [cytosol] (activates), GATAs [cytosol] (activates), Mesp1 [cytosol] (activates)
   GATAs in conjunction with either Isl1 or Bmp2 up regulate Nkx2_5 [1,2,3,4].  Mesp1 and Dkk1 in conjunction positively regulates Nkx2_5 [1,5,6,7]. Tbx1 positively regulates Nkx2_5 [1,2]. Tbx5 positively regulates Nkx2_5 [1,2,8].
- Tbx5 [cytosol]: level 1 if S_5 = 1 and not (S_3 = 1 or S_9 = 1 and not (S_5 = 1) and not (S_1 = 1) or S_15 = 1) or S_4 = 1 and not (S_3 = 1 or S_9 = 1 and not (S_5 = 1) and not (S_1 = 1) or S_15 = 1) or S_1 = 1 and not (S_3 = 1 or S_9 = 1 and not (S_5 = 1) and not (S_1 = 1) or S_15 = 1); otherwise 0
   inputs: Nkx2_5 [cytosol] (activates), canWnt [cytosol] (inhibits), Dkk1 [cytosol] (inhibits), Tbx1 [cytosol] (inhibits), Tbx5 [cytosol] (dual effect), Mesp1 [cytosol] (dual effect)
   Mesp1 activates Tbx5. Dkk1 inhibits Tbx5 when Mesp1 and Tbx5 are inactive. Tbx1 inhibits Tbx5. Tbx5 activates Tbx5. canWnt inhibits Tbx5. Nkx2_5 activates Tbx5.
- Fgf8 [cytosol]: level 1 if S_15 = 1 and not (S_1 = 1) or S_8 = 1 and not (S_1 = 1); otherwise 0
   inputs: Tbx1 [cytosol] (activates), Mesp1 [cytosol] (inhibits), Foxc1_2 [cytosol] (activates)
   Foxc1_2 or Tbx1 positively regulate Fgf8 [1,2,3]. Mesp1 negatively regulates Fgf8 [1,4].
- Bmp2 [cytosol]: level 1 if S_12 = 1 and not (S_3 = 1); otherwise 0
   inputs: canWnt [cytosol] (inhibits), exogen_BMP2_II [cytosol] (activates)
   Bmp2 is negatively regulated by canWnt [1,2]. Bmp2 is positively regulated by exogen_BMP2_II [1].
- Foxc1_2 [cytosol]: level 1 if S_3 = 1 and S_11 = 1; otherwise 0
   inputs: canWnt [cytosol] (activates), exogen_canWnt_II [cytosol] (activates)
   canWnt and exogen_canWnt_II independently positively regulate Foxc1_2 [1,2,3].
- Dkk1 [cytosol]: level 1 if S_1 = 1 or S_3 = 1 and not (S_12 = 1); otherwise 0
   inputs: canWnt [cytosol] (activates), exogen_BMP2_II [cytosol] (inhibits), Mesp1 [cytosol] (activates)
   Mesp1 positively regulates Dkk1 [1,3]. canWnt and not exogen_BMP2_II in conjunction regulate Dkk1 [1,2].
- exogen_canWnt_II [cytosol]: level 1 if S_13 = 1; otherwise 0
   inputs: exogen_CanWnt_I [cytosol] (activates)
   exong_canWnt_I positively regulates exogen_canWnt_II [1].
- exogen_BMP2_II [cytosol]: level 1 if S_10 = 1; otherwise 0
   inputs: exogen_BMP2_I [extracellular] (activates)
   exogen_BMP2_I positively regulates exogen_BMP2_II [1].
- GATAs [cytosol]: level 1 if S_4 = 1 or S_5 = 1 or S_1 = 1; otherwise 0
   inputs: Nkx2_5 [cytosol] (activates), Tbx5 [cytosol] (activates), Mesp1 [cytosol] (activates)
   Nkx2_5, Mesp1, and Tbx5 all independently up regulate GATAs [1,2,3,4,5,6].
- Tbx1 [cytosol]: level 1 if S_8 = 1; otherwise 0
   inputs: Foxc1_2 [cytosol] (activates)
   Foxc1_2 positively regulates Tbx1 [1,2,3].